Reaction: Phosphatidylserine (homo sapiens) (MNXM1108034) [side 1] = Phosphatidylserine (homo sapiens) (MNXM1108034) [side 2]
Mass and charge balanced. Transport between compartments.
Compounds:
- Phosphatidylserine (homo sapiens) (MNXM1108034; biggM:ps_hs), C8H11NO10P*2, charge -1, SMILES [*]C(=O)OCC(COP(=O)([O-])OC[C@H](N)C(=O)O)OC([*])=O

The same reaction in each source database:
- BiGG: Phosphatidylserine (homo sapiens) [model boundary] = Phosphatidylserine (homo sapiens) [extracellular]
- BiGG: Phosphatidylserine (homo sapiens) [endoplasmic reticulum] = Phosphatidylserine (homo sapiens) [cytosol]
- BiGG: Phosphatidylserine (homo sapiens) [Golgi] = Phosphatidylserine (homo sapiens) [cytosol]
- BiGG: Phosphatidylserine (homo sapiens) [cytosol] = Phosphatidylserine (homo sapiens) [extracellular]

Names: Phosphatidylserine (homo sapiens) exchange; Phosphatidylserine scramblase; Transport of Phosphatidylserine

Source identifiers: BiGG EX_ps_hs_e, BiGG PS_HSter, BiGG PS_HStg, BiGG PSt3
MetaNetX MNXR192024
